benzonidazole
Homo sapiens, Comparative Toxicogenomics Database, MeSH C009999

Benzonidazole results in increased expression of mRNA:
- ABCC2 (PMID 27180241)

Benzonidazole results in increased expression of protein:
- ABCC2 (PMID 27180241)

Benzonidazole affects the localization of protein:
- NFE2L2 (PMID 27180241)

Interactions in context:
- NFE2L2 protein affects the reaction [benzonidazole results in increased expression of ABCC2 protein] (PMID 27180241)

Effects on cell and tissue processes:
- benzonidazole results in increased glutathione peroxidase activity, in Hep G2 Cells (PMID 27180241)
- benzonidazole results in increased reactive oxygen species biosynthetic process, in Hep G2 Cells (PMID 27180241)
